LEO1: pathway-derived functional interactions
Reactome functional interaction network. Organism: Homo sapiens.

- LEO1 is functionally linked, without direction, to [same complex, shared input] AFF4, CCNH, CCNK, CCNT1, CCNT2, CDC73, CDK7, CDK9, CTDP1, CTNNB1, EAF1, EAF2, ELL, ELOA, ELOA2, ELOB, ELOC, ERCC2, ERCC3, GTF2F1, GTF2F2, GTF2H1, GTF2H2, GTF2H3, GTF2H4, GTF2H5, H2BC1, H2BC11, H2BC12, H2BC13, H2BC14, H2BC15, H2BC17, H2BC3, H2BC4, H2BC5, H2BC9, IWS1, LEF1, MLLT1, MLLT3, MNAT1, NELFA, NELFB, NELFCD, NELFE, POLR2A, POLR2B, POLR2C, POLR2D, POLR2E, POLR2F, POLR2G, POLR2H, POLR2I, POLR2J, POLR2K, POLR2L, RNF20, RNF40, RPS27A, SSRP1, SUPT16H, SUPT4H1, SUPT5H, SUPT6H, TCEA1, TCF7L2, UBA52, UBB, UBC, UBE2A, UBE2B, WAC.
- LEO1 is functionally linked, without direction, to [same complex] CTR9, PAF1, RTF1, SKIC8.